Organism: Cupriavidus metallidurans (strain ATCC 43123 / DSM 2839 / NBRC 102507 / CH34) (Ralstonia metallidurans)

Member: Anhydro-N-acetylmuramic acid kinase, gene anmK (Rmet_0415), UniProt Q1LRC5, EC 2.7.1.170
  1,6-anhydro-N-acetyl-beta-muramate + ATP + H2O = N-acetyl-D-muramate 6-phosphate + ADP + H(+) [RHEA:24952]
  Function: Catalyzes the specific phosphorylation of 1,6-anhydro-N-acetylmuramic acid (anhMurNAc) with the simultaneous cleavage of the 1,6-anhydro ring, generating MurNAc-6-P. Is required for the utilization of anhMurNAc either imported from the medium or derived from its own cell wall murein, and thus plays a role in cell wall recycling.
  Evidence for the pathway: by sequence model

Pathway: 1,6-anhydro-N-acetylmuramate degradation (amino-sugar metabolism) in Cupriavidus metallidurans (strain ATCC 43123 / DSM 2839 / NBRC 102507 / CH34) (Ralstonia metallidurans).
